Relations of Homo sapiens (6Z,9Z,12Z,15Z)-octadecatetraenoyl-CoA in Recon X, through Pathway Commons
These relations were computed from reaction records, so a cited paper may support only one of the underlying steps.

(6Z,9Z,12Z,15Z)-octadecatetraenoyl-CoA is produced from (5Z,8Z,11Z,14Z,17Z)-icosapentaenoyl-CoA; FAD; Stearidonyl carnitine; all-cis-octadeca-6,9,12,15-tetraenoic acid [PMID 15292367]; alpha-linolenoyl-CoA [PMID 1346092, 8386433, 11988075, 12562861, 12713571, 19056654]; coenzyme A(4-) [PMID 15292367].
(6Z,9Z,12Z,15Z)-octadecatetraenoyl-CoA is used to produce ATP(4-) [PMID 15292367]; Stearidonyl carnitine; acetyl-CoA(4-) [PMID 20195903, 20490924, 20558530]; all-cis-octadeca-6,9,12,15-tetraenoic acid [PMID 15292367]; coenzyme A(4-) [PMID 10899997, 10970790, 11138005, 12716664, 14636670, 15189125 and 1 more]; hydrogen peroxide [PMID 20558530]; octanoyl-CoA(4-).
(6Z,9Z,12Z,15Z)-octadecatetraenoyl-CoA reacts with (R)-carnitine; Diphosphate [PMID 15292367]; FAD [PMID 20195903, 20490924]; adenosine 5'-monophosphate [PMID 15292367]; coenzyme A(4-) [PMID 20195903, 20490924, 20558530]; malonyl-CoA(5-) [PMID 10899997, 10970790, 11138005, 12716664, 14636670, 15189125].